MNXR204764: reaction in the MetaNetX namespace

Reaction: 2,7,10,13-hexadecatetraenoylcoa = 3,7,10,13-hexadecatetraenoylcoa
Mass and charge balanced.

The same reaction in each source database:
- VMH FAOXC164m: 3,7,10,13-hexadecatetraenoylcoa => 2,7,10,13-hexadecatetraenoylcoa
- VMH FAOXC164x: 3,7,10,13-hexadecatetraenoylcoa => 2,7,10,13-hexadecatetraenoylcoa
